# interleukin 1 receptor associated kinase 3
Class: enzyme
Family: Interleukin-1 receptor-associated kinase (IRAK) family
Genes: human IRAK3; mouse Irak3; rat Irak3

Ligands:
- IRAK3 PROTAC 23 (inhibitor, binding; pIC50 8.3; human; PMID 32803978)
- compound R-16 [PMID: 21967808] (inhibitor, inhibition; human; PMID 21967808)